Reaction: Minoxidil + PGIS <-> Enzyme-ligand complex (SABIO-RK)

Homo sapiens: prostaglandin-I synthase (EC 5.3.99.4), PTGIS (Q16647). Source: Characterization of heme environment and mechanism of peroxide bond cleavage in human prostacyclin synthase (PMID 16406803).
  Minoxidil + PGIS => Enzyme-ligand complex; tissue aorta